N-acetyltaurine + H2O = taurine + acetate
Rhea reaction RHEA:81107

Left side:
- N-acetyltaurine [acetyltaurine(1−)]: CHEBI:133737; formula C4H8NO4S, charge -1; SMILES CC(=O)NCCS(=O)(=O)[O-]
- H2O [water]: CHEBI:15377; formula H2O, charge 0; SMILES O
Right side:
- taurine [taurine zwitterion]: CHEBI:507393; formula C2H7NO3S, charge 0; SMILES [NH3+]CCS(=O)(=O)[O-]
- acetate: CHEBI:30089; formula C2H3O2, charge -1; SMILES CC(=O)[O-]
Reaction SMILES (left to right): CC(=O)NCCS(=O)(=O)[O-].[H]O[H]>>[NH3+]CCS(=O)(=O)[O-].CC(=O)[O-]
Status: approved, chemically balanced.
Gene Ontology function: GO:0141215 N-acetyltaurine hydrolase activity

Enzymes curated in Swiss-Prot (11 proteins, 11 organisms):
- Mus musculus (Mouse): Pter, N-acetyltaurine hydrolase (Q60866; physiological direction left-to-right; experimental; PMID:39112712)
- Bos taurus (Bovine): PTER, N-acetyltaurine hydrolase (A6QLJ8; physiological direction left-to-right; by similarity)
- Danio rerio (Zebrafish) (Brachydanio rerio): pter, N-acetyltaurine hydrolase (Q0P3Z2; physiological direction left-to-right; by similarity)
- Dictyostelium discoideum (Social amoeba): pter, N-acetyltaurine hydrolase (Q54BV6; physiological direction left-to-right; by similarity)
- Homo sapiens (Human): PTER, N-acetyltaurine hydrolase (Q96BW5; physiological direction left-to-right; curator inference; PMID:39112712)
- Pongo abelii (Sumatran orangutan) (Pongo pygmaeus abelii): PTER, N-acetyltaurine hydrolase (Q5R5E9; physiological direction left-to-right; by similarity)
- Rattus norvegicus (Rat): Pter, N-acetyltaurine hydrolase (Q63530; physiological direction left-to-right; by similarity)
- Salmo salar (Atlantic salmon): pter, N-acetyltaurine hydrolase (B5X4Y9; physiological direction left-to-right; by similarity)
- Tetraodon nigroviridis (Spotted green pufferfish) (Chelonodon nigroviridis): pter, N-acetyltaurine hydrolase (Q4RWX9; physiological direction left-to-right; by similarity)
- Xenopus laevis (African clawed frog): pter, N-acetyltaurine hydrolase (Q7SZS2; physiological direction left-to-right; by similarity)
- Xenopus tropicalis (Western clawed frog) (Silurana tropicalis): pter, N-acetyltaurine hydrolase (A9JTS9; physiological direction left-to-right; by similarity)

Literature: PMID:39112712
